Organism: Homo sapiens
EC: 3.6.5.-
General function: Involved in signal transducer activity
Specific function: Guanine nucleotide-binding proteins (G proteins) are involved as modulators or transducers in various transmembrane signaling systems. The G(i) proteins are involved in hormonal regulation of adenylate cyclase:they inhibit the cyclase in response to beta-adrenergic stimuli
Domains: G-alpha (PF00503)

Associated metabolites:
Guanosine triphosphate; Guanine; Guanosine diphosphate; Guanosine monophosphate

Gene Ontology:
Function: gtp binding; guanyl ribonucleotide binding; guanyl nucleotide binding; nucleotide binding; signal transducer activity; molecular transducer activity; purine nucleotide binding; binding
Process: regulation of cellular process; regulation of biological process; biological regulation; signal transduction; g-protein coupled receptor protein signaling pathway; cell surface receptor linked signaling pathway; signaling pathway; signaling

References:
PMID 14702039, PMID 15489334, PMID 11230166, PMID 15242332, PMID 2834384, PMID 3110783, PMID 11976690, PMID 16004878

Protein: Guanine nucleotide-binding protein G(i) subunit alpha-1 (gene GNAI1, UniProt P63096, HMDBP10758, locus 7q21); also called Adenylate cyclase-inhibiting G alpha protein